Ncl (MGI:MGI:97286)
Organism: Mus musculus
Type: Gene Ontology causal activity model

Annotated activities:
- Nucleolin has PH domain binding [physical interaction: PMID 9813005]
- Nucleolin has RNA binding [direct assay: PMID 17971306]
- Nucleolin has insulin receptor substrate binding [physical interaction: PMID 9813005]
- Nucleolin acts causally upstream of or within positive regulation of transcription by RNA polymerase II (input Nanog) [genetic interaction: PMID 24530304]
- Nucleolin acts causally upstream of or within cellular response to leukemia inhibitory factor [expression pattern: PMID 20439489]
- Nucleolin acts causally upstream of or within positive regulation of transcription by RNA polymerase II (input Sox2) [genetic interaction: PMID 24530304]
- Nucleolin acts causally upstream of or within regulation of peptidyl-tyrosine phosphorylation (input Irs2) [direct assay: PMID 9813005]
- Nucleolin acts causally upstream of or within regulation of peptidyl-tyrosine phosphorylation (input Irs1) [direct assay: PMID 9813005]
- Nucleolin acts causally upstream of or within negative regulation of insulin receptor signaling pathway [direct assay: PMID 9813005]
- Nucleolin acts causally upstream of or within positive regulation of transcription by RNA polymerase II (input Fgf4) [genetic interaction: PMID 24530304]
- Nucleolin acts causally upstream of or within cellular response to epidermal growth factor stimulus [direct assay: PMID 8702723]
- Nucleolin has protein binding; input Vegfc [physical interaction: PMID 20415667]
- Nucleolin has protein binding; input Rrp1b [physical interaction: PMID 19710015]
Other statements:
- Nucleolin (located in nucleolus (part of 2-cell stage embryo)) [direct assay: PMID 2100262]
- Nucleolin (located in nucleolus (part of 4-8 cell stage embryo)) [direct assay: PMID 2100262]
- Nucleolin (located in nucleolus (part of compacted morula)) [direct assay: PMID 2100262]
- Nucleolin (located in nucleolus) [sequence orthology: GO_REF:0000008]
- Nucleolin (located in nucleoplasm) [direct assay: PMID 17971306]
- Nucleolin (located in nucleus (part of embryo)) [direct assay: PMID 9102301]
- Nucleolin (part of ribonucleoprotein complex) [sequence orthology: PMID 18809582]